Text mining of the figure suggests these Homo sapiens genes: PDCD4, PTEN, MTOR, BAD

Caption: Schematic representation of mechanism of miR21 in PC development. miRNA-21 has previously been shown to target the expression of PTEN and PDCD4. Through inhibition of PTEN via miRNA-21, cell survival pathways are activated. With Akt pathway functionality heightened, the inhibition of BAD increases, which is a pro-apoptotic pathway, thus leading to a reduction in apoptosis. PTEN also inhibits angiogenesis within the VEGF pathway, thus miRNA-21 can enhance the establishment of new vasculature. Source: MS Powerpoint
Paper: MicroRNAs in Pancreatic Cancer: biomarkers, prognostic, and therapeutic modulators. Afra Z. Daoud, et al. BMC Cancer. 2019;19:1130. PMC6868851, F3
Pathway figure: Mechanism of miR21 in PC development
